# USF1-USF2 upstream stimulatory factor complex
Organism: Homo sapiens
Complex Portal accession: CPX-3079
Also called: USF1-USF2 major late transcription factor complex
Assembly: Heterodimer

Ubiquitous upstream stimulatory factor transcription factor that binds to a symmetrical DNA sequence (E-boxes) (5'-CACGTG-3') that is found in a variety of viral and cellular promoters.

Properties: Isoforms USF2a and USF2b can both participate in this complex.

Gene Ontology: RNA polymerase II regulatory region sequence-specific DNA binding (GO:0000977); regulation of transcription from RNA polymerase II promoter (GO:0006357); upstream stimulatory factor complex (GO:1990378); sequence-specific DNA binding RNA polymerase II transcription factor activity (GO:0000981)

Components:
- USF1 (Upstream stimulatory factor 1, UniProt P22415), 1 copy
- USF2 (Upstream stimulatory factor 2, UniProt Q15853), 1 copy

Disease: Combined hyperlipidemia [Orphanet:79211]: A disorder characterized by a variable pattern of elevated levels of serum total cholesterol, triglycerides or both. It is observed in a percentage of individuals with premature coronary heart disease.
hu.MAP: huMAP3_00072.1
Evidence: physical interaction evidence used in manual assertion (ECO:0000353); intact:EBI-9515516